5-HYDROXY-L-LYSINE (cpd22134) in ModelSEED biochemistry

formula C6H15N2O3, charge 1, mass 162.0; SMILES [NH3+]CC(O)CC[C@H]([NH3+])C(=O)[O-]; InChIKey YSMODUONRAFBET-AKGZTFGVSA-O

Synonyms: 2,6-diamino-5-hydroxyhexanoate; 5-hydroxy-2,6-diaminohexanoate; 5-hydroxylysine

MetaCyc 5-HYDROXY-L-LYSINE

Formed in:
- O2 + L-Lysine + Donor-H2 <=> H2O + 5-HYDROXY-L-LYSINE + Acceptor (rxn57091)
Consumed in:
- GTP + 5-HYDROXY-L-LYSINE <=> GDP + H+ + 5-Phosphonooxy-L-lysine (rxn19916, EC 2.7.1.81)
- NAD + 5-HYDROXY-L-LYSINE <=> NADH + H+ + 5-oxo-L-lysine (rxn60039)